Organism: Homo sapiens

Complexes listed under this subunit:
- [this subunit] x2 [PDB; PDB:9fgp]

Subunit: CFAP299